Relations of Homo sapiens ABT1 in Comparative Toxicogenomics Database, through Pathway Commons
This database curates links between chemicals and genes. Its gene-to-gene pairs are inferred by rule, often only because both genes are linked to the same chemical, so the cited papers may not show a direct effect.

ABT1 is affected by CGP 52608 [PMID 28238834]; Delta(9)-tetrahydrocannabinol [PMID 29691375]; FR900359 [PMID 37730182]; aristolochic acid A [PMID 33212167]; benzo[a]pyrene [PMID 26238291, 27901495]; bisphenol A [PMID 31601247]; copper(II) sulfate [PMID 19549813]; fulvestrant [PMID 31601247]; lead(0) [PMID 28903495]; melphalan [PMID 22363485]; ribonucleotide; sunitinib [PMID 31533062]; valproic acid [PMID 29154799, 37505509].
ABT1 is in a complex with RORA.